# Vilmaviridae head maturation protease
KEGG ortholog K27820

## Functional classification
* KEGG Orthology (KO) > Not Included in Pathway or Brite > Unclassified: genetic information processing > Viral proteins
